Wnt/Beta-catenin signaling pathway
Modulation of Wnt/β-catenin signaling pathway by bioactive food components. Rohinton S. Tarapore, et al. Carcinogenesis. 2012 Mar;33(3):483-491. PMC3384069, F1

Wnt/β-catenin signaling pathway.

Text mining of the figure suggests these Homo sapiens genes: GSK3B, APC, CTNNB1
